Pentose and glucuronate interconversion in Endomicrobium trichonymphae

Class: Carbohydrate metabolism

Member: Uronate isomerase, gene uxaC (TGRD_067), UniProt B1GZ68, EC 5.3.1.12
  D-glucuronate = D-fructuronate [RHEA:13049]
  aldehydo-D-galacturonate = keto-D-tagaturonate [RHEA:27702]
  Evidence for the pathway: by sequence model
Member: Mannonate dehydratase, gene uxuA (TGRD_069), UniProt B1GZ70, EC 4.2.1.8
  D-mannonate = 2-dehydro-3-deoxy-D-gluconate + H2O [RHEA:20097]
  Cofactors: Fe(2+), Mn(2+)
  Function: Catalyzes the dehydration of D-mannonate.
  Evidence for the pathway: by sequence model
